BECN1 (Homo sapiens): relations recorded in PathBank
The pairs below are inferred automatically from reactions and complexes. Any citations are for those, not for the pair itself.

BECN1 catalyses a step that follows the step catalysed by SYNJ1.
BECN1 catalyses a step that precedes the step catalysed by PIP5K1A.